Complex: PPP1CB-PNUTS-TOX4-WDR82 complex
Species: Homo sapiens
Database: CORUM
Description: These data reveal that mammalian Wdr82 functions in a variety of cellular processes and reveal a potential role of the PTW/PP1 phosphatase complex in the regulation of chromatin structure during the transition from mitosis into interphase. (PMID:20516061)
Functions: regulation of chromatin organization
Cell line: HEK293 cells
Purification: cosedimentation through density gradient
Reference: PMID 20516061

Subunits (4):
- WDR82 (WD repeat domain 82): WD repeat-containing protein 82
- PPP1R10 (protein phosphatase 1 regulatory subunit 10): Serine/threonine-protein phosphatase 1 regulatory subunit 10
- TOX4 (TOX high mobility group box family member 4): TOX high mobility group box family member 4
- PPP1CB (protein phosphatase 1 catalytic subunit beta): Serine/threonine-protein phosphatase PP1-beta catalytic subunit
